Reaction: a neolactoside IV(3)-alpha-NeuNAc,III(3)-alpha-Fuc-nLc4Cer(d18:1(4E)) [side 1] = a neolactoside IV(3)-alpha-NeuNAc,III(3)-alpha-Fuc-nLc4Cer(d18:1(4E)) [side 2]
Mass and charge balanced. Transport between compartments.

The same reaction in each source database:
- BiGG: IV3-a-NeuAc,III3-a-Fuc-nLc4Cer [model boundary] = IV3-a-NeuAc,III3-a-Fuc-nLc4Cer [extracellular]
- BiGG: IV3-a-NeuAc,III3-a-Fuc-nLc4Cer [cytosol] = IV3-a-NeuAc,III3-a-Fuc-nLc4Cer [extracellular]
- BiGG: IV3-a-NeuAc,III3-a-Fuc-nLc4Cer [cytosol] = IV3-a-NeuAc,III3-a-Fuc-nLc4Cer [Golgi]

Names: IV3-a-NeuAc,III3-a-Fuc-nLc4Cer exchange; Blood group intracellular transport

Source identifiers: BiGG EX_fucacngal14acglcgalgluside_cho_e, BiGG FUCACNGAL14ACGLCGALGLUSIDEte_cho, BiGG FUCACNGAL14ACGLCGALGLUSIDEtg_cho
MetaNetX MNXR99681
